# Isophosphoramide mustard
KEGG compound C16559
Also called: Ifosfamide mustard; Isophosphamide mustard

Properties:
- Formula: C4H11Cl2N2O2P
- Exact mass: 219.9935
- Mol weight: 221.02

Reactions:
- Aldoifosfamide <=> Isophosphoramide mustard + Acrolein (R08289)

Pathways:
- Drug metabolism - cytochrome P450 (map00982)

Comment:
- Same as: D09364

Cross-references:
- CAS: 31645-39-3
- PubChem: 51090888
- NIKKAJI: J426.682J
